A KEGG ortholog group

Reactions catalysed:
Benzyl alcohol + NAD+ <=> Benzaldehyde + NADH + H+ (R01763)
Phenylethyl alcohol + NAD+ <=> Phenylacetaldehyde + NADH + H+ (R02611)
4-Hydroxyphenylethanol + NAD+ <=> 4-Hydroxyphenylacetaldehyde + NADH + H+ (R04304)
4-Methylbenzyl alcohol + NAD+ <=> p-Tolualdehyde + NADH + H+ (R05282)
3-Methylbenzyl alcohol + NAD+ <=> 3-Methylbenzaldehyde + NADH + H+ (R05347)
2-Methylbenzyl alcohol + NAD+ <=> 2-Methylbenzaldehyde + NADH + H+ (R05348)

Pathways:
Tyrosine metabolism (map00350)
Phenylalanine metabolism (map00360)
Xylene degradation (map00622)
Toluene degradation (map00623)
Metabolic pathways (map01100)
Microbial metabolism in diverse environments (map01120)
Degradation of aromatic compounds (map01220)

Modules:
Xylene degradation, xylene => methylbenzoate (M00537)
Toluene degradation, toluene => benzoate (M00538)

Functional classification:
Enzymes > 1. Oxidoreductases > 1.1  Acting on the CH-OH group of donors > 1.1.1  With NAD+ or NADP+ as acceptor > 1.1.1.90  this ortholog

The ortholog described above: aryl-alcohol dehydrogenase
KEGG ortholog K00055
EC: 1.1.1.90

Cross-references:
GO: 0018456

References:
Kasai Y et al. The TOL plasmid pWW0 xylN gene product from Pseudomonas putida is involved in m-xylene uptake. J Bacteriol 183:6662-6 (2001) doi:10.1128/JB.183.22.6662-6666.2001
